Penicillin N (cpd03972) in ModelSEED biochemistry

formula C14H20N3O6S, charge -1, mass 358.0; SMILES CC1(C)S[C@@H]2[C@H](NC(=O)CCC[C@@H]([NH3+])C(=O)[O-])C(=O)N2[C@H]1C(=O)[O-]; InChIKey MIFYHUACUWQUKT-GPUHXXMPSA-M

Synonyms: (2S,5R,6R)-6-{[(5R)-5-ammonio-5-carboxylatopentanoyl]amino}-3,3-dimethyl-7-oxo-4-thia-1-azabicyclo[3.2.0]heptane-2-carboxylate; 6beta-[(5R)-5-ammonio-5-carboxylatopentanamido]-2,2-dimethylpenam-3alpha-carboxylate; Adicillin; penicillin N anion

KEGG C06564; MetaCyc PENICILLIN-N; ChEBI 58408

Formed in:
- Isopenicillin N <=> Penicillin N (rxn02896, EC 5.1.1.17)
Consumed in:
- 2 2-Oxoglutarate + Penicillin N => H2O + 2 CO2 + 2 Succinate + Deacetylcephalosporin C (rxn03543)
- O2 + 2-Oxoglutarate + Penicillin N => H2O + CO2 + Succinate + DAOC (rxn03613, EC 1.14.20.1)
- 2 O2 + 2 2-Oxoglutarate + Penicillin N => H2O + 2 CO2 + 2 Succinate + Deacetylcephalosporin C (rxn06888)